Malonyl-CoA biosynthesis in Chlamydia caviae (strain ATCC VR-813 / DSM 19441 / 03DC25 / GPIC) (Chlamydophila caviae)

Class: Lipid metabolism

Sub-pathway: malonyl-CoA from acetyl-CoA
Step 1 of 1: Acetyl-coenzyme A carboxylase carboxyl transferase subunit alpha, gene accA (CCA_00380), UniProt Q823M8, EC 2.1.3.15
  N(6)-carboxybiotinyl-L-lysyl-[protein] + acetyl-CoA = N(6)-biotinyl-L-lysyl-[protein] + malonyl-CoA [RHEA:54728]
  Location: Cytoplasm
  Function: Component of the acetyl coenzyme A carboxylase (ACC) complex. First, biotin carboxylase catalyzes the carboxylation of biotin on its carrier protein (BCCP) and then the CO(2) group is transferred by the carboxyltransferase to acetyl-CoA to form malonyl-CoA.
  Evidence for the pathway: by sequence model
